Organism: Mus musculus

Receptors in cell-cell communication lists:
1. Gnai2 (Guanine nucleotide-binding protein G(i) subunit alpha-2): listed by Baccin 2020; most lists have ligand and receptor the other way round; membrane ligand; curators' verdict: not expressed

Ligand: Mtnr1b
Protein name: Melatonin receptor type 1B